HR
Organism: Homo sapiens
Identifier: O43593
Protein name: Lysine-specific demethylase hairless

Regulation collected from pathway and interaction resources:
1. TP53 (Cellular tumor antigen p53) represses transcription of HR [SIGNOR; PMID 15489903]
2. VDR (Vitamin D3 receptor) represses transcription of HR [ExTRI, NTNU.Curated; PMID 18266815]
3. Binding partners, no direction known: HDAC1 [BioGRID, HPRD; PMID 11641275, 19819974]; HDAC3 [HPRD, Wang; PMID 11641275]; HDAC5 [HPRD, Wang; PMID 11641275]; VDR [BioGRID, HINT, HPRD, SPIKE; PMID 20512927, 12847098]

Intercellular roles and location: intracellular